Pathway figure: Comprehensive panel of the ER stress response in soybean
Paper: Comprehensive analysis of the endoplasmic reticulum stress response in the soybean genome: conserved and plant-specific features. Priscila Alves Silva, et al. BMC Genomics. 2015;16:783. PMC4606518, F6

Caption: Comprehensive panel of the ER stress response in soybean. To enter the ER lumen, secretory proteins are translated by ER-associated polysomes, and the nascent secretory peptide is co-translationally transported to the ER through the Sec61 translocation complex (1). In the ER, the pre-assembly oligosaccharide core (Glc3Man9GlcNAc2; N-glycan) is transferred (2) from the ER-localized dolichyl pyrophosphate (Dol-PP) to the nascent polypeptide by oligosaccharyltransferase (OST). Processing or trimming of the N-glycan begins in the ER with the sequential removal of the more external glucose residues by glucosidase I (3) and glucosidase II (4). The monoglycosylated glucan-peptide is targeted to the calnexin/calreticulin system containing the protein disulfide isomerase (PDI) accessory protein for proper folding (5). Folded proteins are released from this N-glycan-dependent quality control mechanism through hydrolysis of the third glucose residue by GluII. Properly folded proteins leave the ER. Unfolded proteins may be re-glycosylated by UDP-glucose:glycoprotein glucosyltransferase (UGGT) to re-enter the CNX/CRT-mediated folding cycle (6). The removal of glucose residues and transient re-addition of the innermost glucose during protein folding contribute to the ER retention time of a given glycoprotein. Failure to achieve the proper conformation within a defined period of time is a signal for exclusion of the glycoprotein from the CNX/CRT folding cycle by the sequential removal of two α1,2-mannose residues by MNS3 and MNS4/MNS5 (7). The removal of these residues exposes an α1,6-mannose, which targets the glycoprotein to the ERAD pathway. EBS6 and EBS5 recruit unfolded glycoproteins to redirect them to the membrane-associated ERAD complex for ubiquitination and retrotranslocation to the cytosol, where they are targeted to the proteasome (9). Ubiquitinated ERAD substrates are directed from the ER to the proteasome via the trimeric complex cdc48/Ufd1/Npl4 (9). ER stress induces the accumulation of unfolded proteins in the lumen and activates the UPR pathway (10). BiP-mediated dissociation 0of the UPR transducers GmbZIP37/38 (AtbZIP17/28) (11) allows for the mobilization of these receptors to the Golgi (14), where they are proteolytically cleaved by S1P and S2P (15), releasing the N-terminal bZIP domains as functional TFs that are then translocated to the nucleus (15), where they activate ER stress-responsive promoters (16). In the other arm of the UPR (12), under ER stress, GmIRE1 dimerizes to activate its ribonuclease activity, which promotes unconventional splicing of the GmbZIP68 (AtbZIP60) mRNA, generating an active TF (GmbZIP68S) lacking the transmembrane segment. GmbZIP68S (AtbZIP60S) moves to the nucleus to induce the expression of molecular chaperones, ERAD components, GmbZIP68 (AtbZIP60), GmNAC021 (AtNAC062) and GmNAC103 (AtNAC089). Evidence indicates that GmbZIP37/38 and GmbZIP68S may act in concert as heterodimers to activate ER stress-responsive genes. GmbZIP68S (AtbZIP60S) also induces expression of the TF GmNAC020 (AtNAC103) to further amplify the ER stress response (19). As a plasma membrane component of the ER stress response (17), membrane-tethered GmNAC021 (AtNAC62) also undergoes regulated intramembrane proteolysis (RIP) for release into the nucleus as a positive regulator of ER stress-responsive genes. If the UPR is not capable of restoring ER homeostasis under prolonged and severe stress, then PCD responses are activated for the regulated disposal of abnormal cells. ER stress-induced proteolysis of ER membrane-tethered GmNAC103 (AtNAC089) exemplifies an ER stress-induced plant-specific PCD response (20). RIP-mediated translocation of GmNAC103 to the nucleus allows for the induction of PCD-associated gene expression, promoting DNA fragmentation and an increase in caspase-3/7-like activity. A distinct ER stress-induced PCD response in soybean integrates an osmotic stress signal into a full response (22). The combination of ER stress and osmotic stress fully induces the expression of the TF GmERD15 (22) to activate the expression of the membrane-associated protein DCD/NRP-B (23). Induction of DCD/NRP-B activates a signaling cascade that culminates with the induction of the GmNAC081 and GmNAC030 TFs (24), which form heterodimers to fully transactivate the vacuolar processing enzyme (VPE) promoter (25). VPE exhibits caspase-1-like activity and induces plant-specific PCD, mediated by collapse of the vacuole (26)
